CellML model, repository ModelEngineering/ExplorerSB: Modeling latently infected cell activation: viral and latent reservoir persistence, and viral blips in HIV-infected patients on potent therapy.

Publication: PMID 19834532

This CellML model has been built with the differential expressions in Rong and Perelson's 2009 paper for the model with programmed expansion and contraction of latently infected cells upon activation using equation set 4 from the paper (rong_2009b). This file is known to run in OpenCell and COR, and is set to the parameters in Table 1 and figure 3 in the paper. The model requires the use of a Normal and Uniform distribution on the variable f (causing it to occasionally spike randomly), but this feature has not been implemented in this CellML model (since we are still waiting for the publication of the 1.2 specification) and therefore we may need to return to this model later. Instead of a normal distribution, f has been manually set to spike from T_on (at day 50) to T_off only once to replicate one spike, and used to compare against the diagrams in the paper (figure 3) which it has replicated.
ABSTRACT: Although potent combination therapy is usually able to suppress plasma viral loads in HIV-1 patients to below the detection limit of conventional clinical assays, a low level of viremia frequently can be detected in plasma by more sensitive assays. Additionally, many patients experience transient episodes of viremia above the detection limit, termed viral blips, even after being on highly suppressive therapy for many years. An obstacle to viral eradication is the persistence of a latent reservoir for HIV-1 in resting memory CD4(+) T cells. The mechanisms underlying low viral load persistence, slow decay of the latent reservoir, and intermittent viral blips are not fully characterized. The quantitative contributions of residual viral replication to viral and the latent reservoir persistence remain unclear. In this paper, we probe these issues by developing a mathematical model that considers latently infected cell activation in response to stochastic antigenic stimulation. We demonstrate that programmed expansion and contraction of latently infected cells upon immune activation can generate both low-level persistent viremia and intermittent viral blips. Also, a small fraction of activated T cells revert to latency, providing a potential to replenish the latent reservoir. By this means, occasional activation of latently infected cells can explain the variable decay characteristics of the latent reservoir observed in different clinical studies. Finally, we propose a phenomenological model that includes a logistic term representing homeostatic proliferation of latently infected cells. The model is simple but can robustly generate the multiphasic viral decline seen after initiation of therapy, as well as low-level persistent viremia and intermittent HIV-1 blips. Using these models, we provide a quantitative and integrated prospective into the long-term dynamics of HIV-1 and the latent reservoir in the setting of potent antiretroviral therapy.
The original paper reference is cited below:
Modeling latently infected cell activation: viral and latent reservoir persistence, and viral blips in HIV-infected patients on potent therapy, Rong L, Perelson A, 2009, PLoS Computational Biology, 5(issue 10): e1000533. PubMed ID: 19834532

Component uninfected
  values: lambda = 10000 per ml day, d_T = 0.01 per day, k = 2.4e-08 ml per day, T = 600000 per ml
  d(T)/dtime = lambda - d_T * T - (1 - efficacy) * k * V * T
Component latently_infected
  values: eta = 0.001, d_0 = 0.001 per day, a = 0.03 per day, rho = 0.01 per day, L_0 = 2 per ml
  d(L_0)/dtime = eta * (1 - efficacy) * k * V * T - d_0 * L_0 - f * a * L_0 + (1 - f) * rho * L_a
Component activated
  values: p = 1.4 per day, a_L = 0.1 per day, T_off = 54 day, T_on = 50 day, L_a = 0 per ml
  d(L_a)/dtime = f * (a * L_0 + p * L_a) - (1 - f) * (a + rho) * L_a - a_L * L_a
  f = {0 if T_off < time; 0 if time < T_on; otherwise 1}
Component productively_infected
  values: delta = 1 per day, T_star = 0.3 per ml
  d(T_star)/dtime = (1 - eta) * (1 - efficacy) * k * V * T - 1 * delta * T_star * T_star + a_L * L_a
Component viral_load
  values: p_v = 2000 per day, c = 23 per day, V = 50 per ml
  d(V)/dtime = p_v * T_star - c * V
Component drug_efficacy
  values: efficacy = 0.85